EC 1.1.1.179: D-xylose 1-dehydrogenase (NADP(+), D-xylono-1,5-lactone-forming)

Other names: D-xylose-NADP dehydrogenase
Class: Oxidoreductases (EC 1.-.-.-) > Acting on the CH-OH group of donors (EC 1.1.-.-) > With NAD(+) or NADP(+) as acceptor (EC 1.1.1.-)
Reaction catalysed:
- D-xylose + NADP(+) = D-xylono-1,5-lactone + NADPH + H(+)
Rhea reactions: D-xylose + NADP(+) = D-xylono-1,5-lactone + NADPH + H(+) (RHEA:22000)
Comments:
- The enzyme, characterized from pig arterial vessels and eye lens, also acts, more slowly, on L-arabinose and D-ribose. cf. EC 1.1.1.424.
Cofactors recorded on its proteins: Zn(2+) (1)
Pathways recorded on its proteins:
- Carbohydrate metabolism; D-xylose degradation (1)

Swiss-Prot proteins (16 in 16 organisms):
- Bos taurus (Bovine): DHDH (Q148L6)
- Canis lupus familiaris (Dog) (Canis familiaris): DHDH (Q9TV68)
- Danio rerio (Zebrafish) (Brachydanio rerio): dhdh (Q642M9)
- Haloferax volcanii (strain ATCC 29605 / DSM 3757 / JCM 8879 / NBRC 14742 / NCIMB 2012 / VKM B-1768 / DS2) (Halobacterium volcanii): HVO_B0029 (D4GP30)
- Homo sapiens (Human): DHDH (Q9UQ10)
- Macaca fascicularis (Crab-eating macaque) (Cynomolgus monkey): DHDH (Q9TQS6)
- Macaca fuscata fuscata (Japanese macaque): DHDH (Q7JK39)
- Mus musculus (Mouse): Dhdh (Q9DBB8)
- Oryctolagus cuniculus (Rabbit): DHDH (Q9TV70)
- Paenarthrobacter nicotinovorans (Arthrobacter nicotinovorans): xdh (Q8GAK6)
- Pongo abelii (Sumatran orangutan) (Pongo pygmaeus abelii): DHDH (Q5R5J5)
- Schizosaccharomyces pombe (strain 972 / ATCC 24843) (Fission yeast): dhd1 (Q9UT60)
- Sus scrofa (Pig): DHDH (Q9TV69)
- Trichoderma reesei (strain ATCC 56765 / BCRC 32924 / NRRL 11460 / VTT-D-86271 / Rut C-30) (Hypocrea jecorina): xyd1 (A0A024SMV2)
- Xenopus laevis (African clawed frog): dhdh (Q6DKE0)
- Xenopus tropicalis (Western clawed frog) (Silurana tropicalis): dhdh (Q6DF30)
